Ubiquinone biosynthesis in Vibrio vulnificus (strain CMCP6)

Class: Cofactor biosynthesis

Member: 4-hydroxybenzoate octaprenyltransferase, gene ubiA (VV1_1164), UniProt Q8DD49, EC 2.5.1.39
  all-trans-octaprenyl diphosphate + 4-hydroxybenzoate = 4-hydroxy-3-(all-trans-octaprenyl)benzoate + diphosphate [RHEA:27782]
  Cofactors: Mg(2+)
  Location: Cell inner membrane; Multi-pass membrane protein
  Function: Catalyzes the prenylation of para-hydroxybenzoate (PHB) with an all-trans polyprenyl group. Mediates the second step in the final reaction sequence of ubiquinone-8 (UQ-8) biosynthesis, which is the condensation of the polyisoprenoid side chain with PHB, generating the first membrane-bound Q intermediate 3-octaprenyl-4-hydroxybenzoate.
  Evidence for the pathway: by sequence model
Member: Probable chorismate pyruvate-lyase, gene ubiC (VV1_1163), UniProt Q8DD50, EC 4.1.3.40
  chorismate = 4-hydroxybenzoate + pyruvate [RHEA:16505]
  Location: Cytoplasm
  Function: Removes the pyruvyl group from chorismate, with concomitant aromatization of the ring, to provide 4-hydroxybenzoate (4HB) for the ubiquinone pathway.
  Evidence for the pathway: by sequence model
Member: 3-octaprenyl-4-hydroxybenzoate carboxy-lyase, gene ubiD (VV1_0935), UniProt Q8DDP0, EC 4.1.1.-
  Cofactors: a divalent metal cation
  Location: Cell membrane; Peripheral membrane protein
  Function: Catalyzes the decarboxylation of 3-octaprenyl-4-hydroxy benzoate to 2-octaprenylphenol.
Member: Ubiquinone/menaquinone biosynthesis C-methyltransferase UbiE, gene ubiE (VV1_0909), UniProt Q8DDP9, EC 2.1.1.163, 2.1.1.201
  a 2-demethylmenaquinol + S-adenosyl-L-methionine = a menaquinol + S-adenosyl-L-homocysteine + H(+) [RHEA:42640]
  a 2-methoxy-6-(all-trans-polyprenyl)benzene-1,4-diol + S-adenosyl-L-methionine = a 5-methoxy-2-methyl-3-(all-trans-polyprenyl)benzene-1,4-diol + S-adenosyl-L-homocysteine + H(+) [RHEA:28286]
  Function: Methyltransferase required for the conversion of demethylmenaquinol (DMKH2) to menaquinol (MKH2) and the conversion of 2-polyprenyl-6-methoxy-1,4-benzoquinol (DDMQH2) to 2-polyprenyl-3-methyl-6-methoxy-1,4-benzoquinol (DMQH2).
  Evidence for the pathway: by sequence model
Member: Ubiquinone biosynthesis O-methyltransferase, gene ubiG (VV1_3040), UniProt Q8D8E0, EC 2.1.1.222, 2.1.1.64
  a 3-demethylubiquinol + S-adenosyl-L-methionine = a ubiquinol + S-adenosyl-L-homocysteine + H(+) [RHEA:44380]
  a 3-(all-trans-polyprenyl)benzene-1,2-diol + S-adenosyl-L-methionine = a 2-methoxy-6-(all-trans-polyprenyl)phenol + S-adenosyl-L-homocysteine + H(+) [RHEA:31411]
  Evidence for the pathway: by sequence model
Regulator: Probable protein kinase UbiB, gene ubiB (VV1_0907), UniProt Q8DDQ1, EC 2.7.-.-
  Location: Cell inner membrane; Multi-pass membrane protein
  Function: Is probably a protein kinase regulator of UbiI activity which is involved in aerobic coenzyme Q (ubiquinone) biosynthesis.
